Complex: GluR delta-2 complex, postsynaptic
Organism: Mus musculus
Source: CORUM 5.0

Subunits:
1. Grid2
2. Grm1
3. Homer1
4. Shank1
5. Shank2